MNXR175204: ATP phosphohydrolase (fatty-acyl-CoA-transporting)

Reaction: tetradecanoyl-CoA [side 1] + H(+) [side 2] + ADP [side 2] + phosphate [side 2] = tetradecanoyl-CoA [side 2] + ATP [side 2] + H2O [side 2]
Mass and charge balanced. Transport between compartments.
Compounds:
- tetradecanoyl-CoA (MNXM1104283; chebi:57385), C35H58N7O17P3S, charge -4, SMILES CCCCCCCCCCCCCC(=O)SCCNC(=O)CCNC(=O)[C@H](O)C(C)(C)COP(=O)([O-])OP(=O)([O-])OC[C@H]1O[C@@H](N2C=NC3=C2N=CN=C3N)[C@H](O)[C@@H]1OP(=O)([O-])[O-]
- H(+) (MNXM1; mnx:PROTON), H, charge 1, SMILES [H+]
- ADP (MNXM40333; chebi:456216), C10H12N5O10P2, charge -3, SMILES NC1=NC=NC2=C1N=CN2[C@@H]1O[C@H](COP(=O)([O-])OP(=O)([O-])[O-])[C@@H](O)[C@H]1O
- phosphate (MNXM9; chebi:43474), HO4P, charge -2, SMILES [H]OP(=O)([O-])[O-]
- ATP (MNXM3; chebi:30616), C10H12N5O13P3, charge -4, SMILES NC1=NC=NC2=C1N=CN2[C@@H]1O[C@H](COP(=O)([O-])OP(=O)([O-])OP(=O)([O-])[O-])[C@@H](O)[C@H]1O
- H2O (WATER; mnx:WATER), H2O, charge 0, SMILES [H]O[H]
EC numbers: 3.6.3.47 (Transferred entry: 7.6.2.4)

The same reaction in each source database:
- ModelSEED rxn18906 (ATP phosphohydrolase (fatty-acyl-CoA-transporting); 3.6.3.47-RXN.cx.metaexp.TETRADECANOYL-COA_TETRADECANOYL-COA; fatty-acyl-CoA-transporting ATPase): H2O [inside] + ATP [inside] + Myristoyl-CoA [inside] = ADP [inside] + Phosphate [inside] + H+ [inside] + Myristoyl-CoA [outside]
- ModelSEED rxn27601 (ATP phosphohydrolase (fatty-acyl-CoA-transporting); 3.6.3.47-RXN.ce.soyexp.TETRADECANOYL-COA_TETRADECANOYL-COA; Fatty-acyl-CoA-transporting ATPase; fatty-acyl-CoA-transporting ATPase): H2O [inside] + ATP [inside] + Myristoyl-CoA [inside] = ADP [inside] + Phosphate [inside] + H+ [outside] + Myristoyl-CoA [outside]
- ModelSEED rxn27613 (Fatty-acyl-CoA-transporting ATPase; 3.6.3.47-RXN.cx.brachyexp.TETRADECANOYL-COA_TETRADECANOYL-COA; ATP phosphohydrolase (fatty-acyl-CoA-transporting); fatty-acyl-CoA-transporting ATPase): H2O [inside] + ATP [inside] + Myristoyl-CoA [inside] = ADP [inside] + Phosphate [inside] + H+ [outside] + Myristoyl-CoA [outside]
- ModelSEED rxn39024 (3.6.3.47-RXN.ce.cornexp.TETRADECANOYL-COA_TETRADECANOYL-COA; ATP phosphohydrolase (fatty-acyl-CoA-transporting); fatty-acyl-CoA-transporting ATPase): H2O [inside] + ATP [inside] + Myristoyl-CoA [inside] = ADP [inside] + Phosphate [inside] + H+ [inside] + Myristoyl-CoA [outside]
